KCTD13 (potassium channel tetramerisation domain containing 13)
Signalling relations curated in SPIKE. Organism: Homo sapiens.

Interacts with: KAT7 (IP) [PMID 16189514]; POLD2 (IP) [PMID 16189514]; VTA1 (IP) [PMID 16189514]; ZMYND19 (IP) [PMID 16189514]; NUDT18 (Y2H) [PMID 16189514, 17145710]; LNX1 (IP) [PMID 16189514, 16713569]; PCNA (IP) [PMID 16189514]; ARMC7 (IP) [PMID 16189514]